# ATM homodimer

Organism: Homo sapiens
Source: CORUM
Purification: cosedimentation through density gradient
Reference: PMID 15790808

Subunits (1):
- ATM (ATM serine/threonine kinase): Serine-protein kinase ATM; 2 copies

Functions: DNA repair
